iRC1080: Sulfur metabolism
Organism: Chlamydomonas reinhardtii
7 reactions and 20 genes.

- H2O + 3'-Phosphoadenylyl sulfate -> Adenosine 5'-phosphosulfate + Phosphate in the cytosol. 3'-Phospho-5'-adenylyl sulfate 3'-phosphohydrolase (EC 3.1.3.7), encoded by CRv4_Au5_s8_g14985_t1.
- H2O + O2 + Sulfite -> Hydrogen peroxide + H+ + Sulfate in the cytosol. Sulfite oxidase (EC 1.8.3.1), encoded by CRv4_Au5_s3_g11341_t1.
- H2O + O2 + Sulfite -> Hydrogen peroxide + H+ + Sulfate in the mitochondria. Sulfite oxidase, mitochondria (EC 1.8.3.1), encoded by CRv4_Au5_s3_g11341_t1.
- 6 Reduced ferredoxin + Sulfite -> 6 Oxidized ferredoxin + 3 H2O + Hydrogen sulfide + 6 H+ in the chloroplast. Sulfite reductase (ferredoxin) (EC 1.8.7.1), encoded by (CRv4_Au5_s8_g14777_t1 and CRv4_Au5_s1_g1092_t1) or (CRv4_Au5_s8_g14777_t1 and CRv4_Au5_s12_g2838_t1) or (CRv4_Au5_s8_g14777_t1 and CRv4_Au5_s6_g13230_t1).
- Sulfur + Sulfite <-> H+ + Thiosulfate in the extracellular space. Thiosulfate formation, spontaneous, no gene assigned.
- Aryl sulfate + H2O -> 2 H+ + Phenol + Sulfate in the cytosol. Aryl-sulfate sulfohydrolase, encoded by CRv4_Au5_s16_g6482_t1 or CRv4_Au5_s16_g6481_t1 or CRv4_Au5_s10_g252_t1 or CRv4_Au5_s1_g1214_t1 or CRv4_Au5_s10_g284_t1 or CRv4_Au5_s1_g1215_t1 or CRv4_Au5_s4_g11800_t1 or CRv4_Au5_s4_g11810_t1 or CRv4_Au5_s4_g11811_t1 or CRv4_Au5_s5_g12141_t1 or CRv4_Au5_s5_g12144_t1 or CRv4_Au5_s6_g13273_t1 or CRv4_Au5_s7_g14008_t1.
- 3'-Phosphoadenylyl sulfate + Phenol <-> Aryl sulfate + Adenosine 3',5'-bisphosphate in the cytosol. 3'-Phosphoadenylylsulfate:phenol sulfotransferase, encoded by CRv4_Au5_s2_g9591_t1.